Regulator: HIR1
Species: Saccharomyces cerevisiae S288C
Database: Saccharomyces Genome Database
Regulator gene: YBL008W, Hir1p

Activated targets (3):
- XBP1 (YIL101C), Xbp1p
- NCA3 (YJL116C), SUN family protein NCA3
- GAC1 (YOR178C), protein phosphatase regulator GAC1
